Text mining of the figure suggests these Homo sapiens genes: GAPDH, MTHFR, MVK, MVD

Caption: Interactions between the Wood-Ljungdahl pathway, the Embden-Meyerhof-Parnas glycolytic pathway, and the mevalonic acid pathway for the synthesis of isoprene. For the Wood-Ljungdahl pathway: FDH, formate dehydrogenase, which also forms a complex with the electron bifurcating hydrogenase (EBH), HytA-E (); Nfn, NADH-dependent ferredoxin(red)-NADP oxidoreductase (); FTHFS, formyltetrahydrofolate synthetase; MTHFC, methenyltetrahydrofolate cyclohydrolase; MTHFD, NADP-dependent methylenetetrahydrofolate dehydrogenase; MTHFR, methylenetetrahydrofolate reductase, putative electron-bifurcating complex (, , but see ); MET, methyltetrahydrofolate-corrinoid/iron-sulfur protein methyltransferase; CODH/ACS, bifunctional carbon monoxide dehydrogenase/acetyl-CoA synthase; PTA, phosphotransacetylase; ACK, acetate kinase. For the Embden-Meyerhof-Parnas (EMP) glycolytic pathway: FRUpts, fructose phosphoenolpyruvate-dependent phosphotransferase; HEX, hexokinase; PGI, phosphoglucose isomerase; PFK, phosphofructokinase, ATP- and PPi-dependent (); FBA, fructose bisphosphate aldolase; DHAP, dihydroxyacetone phosphate; TPI, triosephosphate isomerase; GAPDH, glyceraldehyde phosphate dehydrogenase, NAD and NADP-dependent (); PGK, phosphoglycerate kinase; PGM, phosphoglycerate mutase; ENO, enolase; PEP, phosphoenolpyruvate; PYK, pyruvate kinase; PFOR, pyruvate ferredoxin oxidoreductase. For the mevalonic acid pathway: MvaE, acetyl-CoA acetyltransferase/HMG-CoA reductase, NADPH and NADH dependent (); MvaS, hydroxymethylglutaryl-CoA synthase; Mvk, mevalonate kinase; Pmk, phosphomevalonate kinase; Mvd, mevalonate diphosphate decarboxylase; Idi, isopentenyl pyrophosphate isomerase; IspS, isoprene synthase; Rnf complex, 6-subunit membrane associated ion-motive complex (). Reactions involving high-energy phosphate bonds are indicated with red arrows.
Paper: Synthesis of Heterologous Mevalonic Acid Pathway Enzymes in Clostridium ljungdahlii for the Conversion of Fructose and of Syngas to Mevalonate and Isoprene. Bruce A. Diner, et al. Appl Environ Microbiol. 2018 Jan 1;84(1):e01723-17. PMC5734045, FIG 2
Pathway figure: Interactions between the Wood-Ljungdahl pathway, the Embden-Meyerhof-Parnas glycolytic pathway, and the mevalonic acid pathway for the synthesis of isoprene
